MNXR168345: 1-butanol dehydrogenase (cytochrome c)

Reaction: butanal (MNXM1017) + 2 Fe(II)-[cytochrome c] (MNXM1090057) = 2 Fe(III)-[cytochrome c] (MNXM1090881) + butan-1-ol (MNXM3230)
Not balanced or not checked.
EC numbers: 1.1.2.9 (1-butanol dehydrogenase (cytochrome c))

The same reaction in each source database:
- Rhea 43432: butan-1-ol + 2 Fe(III)-[cytochrome c] = butanal + 2 Fe(II)-[cytochrome c] + 2 H(+)
